Organism: Mus musculus
Source: PhosphoSitePlus regulatory sites

Modified sites with a known effect (3):
- T96 phosphorylation: TNTYYLQtFGHNTMD | domain AA_permease_N | function: activity, induced | PMID 12732642; 24808538
- T101 phosphorylation: LQTFGHNtMDAVPKI | domain AA_permease_N | function: activity, induced | PMID 12732642; 24808538
- S126 phosphorylation: GPKVNRPsLLEIHEQ | domain AA_permease_N | function: activity, induced | PMID 17341212; 24808538

Protein: Slc12a1 (solute carrier family 12, member 1)
Protein type: Membrane protein, integral; Membrane protein, multi-pass; Transporter; Transporter, SLC family
UniProt: P55014
